Reaction catalysed:
- D-allulose = keto-D-fructose
Rhea reactions: D-allulose = keto-D-fructose (RHEA:42360)
Cofactors recorded on its proteins: Mn(2+) (3), Co(2+) (3)

Swiss-Prot proteins (3 in 3 organisms):
- Agrobacterium fabrum (strain C58 / ATCC 33970) (Agrobacterium tumefaciens (strain C58)): dpe (A9CH28)
- Enterocloster bolteae (strain ATCC BAA-613 / DSM 15670 / CCUG 46953 / JCM 12243 / WAL 16351) (Clostridium bolteae): CLOBOL_00069 (A8RG82)
- Ruminiclostridium cellulolyticum (strain ATCC 35319 / DSM 5812 / JCM 6584 / H10) (Clostridium cellulolyticum): Ccel_0941 (B8I944)

This is EC 5.1.3.30, D-psicose 3-epimerase.
Other names: D-allulose 3-epimerase; DPEase
Class: Isomerases (EC 5.-.-.-) > Racemases and epimerases (EC 5.1.-.-) > Acting on carbohydrates and derivatives (EC 5.1.3.-)
Comments:
- The enzyme is highly specific for D-psicose and shows very low activity with D-tagatose (cf. EC 5.1.3.31).
